Imam2011_RhodobacterSphaeroides_MetabolicNetwork (BioModels MODEL1106220000): Lysine degradation
Organism: Cereibacter sphaeroides
1 reaction and 1 gene.

1. L-lysine 2,3-aminomutase (RXN0471)
   L-Lysine ⇌ (3S)-3,6-Diaminohexanoate  (cytosol)
   Genes: RSP_3227